Ortholog: [histone H3]-lysine4 N-trimethyltransferase MLL3
KEGG ortholog K09188
Symbol: MLL3
EC: 2.1.1.354

## Reactions catalysed
  Protein lysine + S-Adenosyl-L-methionine <=> Protein N6-methyl-L-lysine + S-Adenosyl-L-homocysteine (R03875)
  S-Adenosyl-L-methionine + Protein N6-methyl-L-lysine <=> S-Adenosyl-L-homocysteine + Protein N6,N6-dimethyl-L-lysine (R04866)
  S-Adenosyl-L-methionine + Protein N6,N6-dimethyl-L-lysine <=> S-Adenosyl-L-homocysteine + Protein N6,N6,N6-trimethyl-L-lysine (R04867)

## Pathways
  Lysine degradation (map00310)
  Metabolic pathways (map01100)

## Diseases
  Kleefstra syndrome (H00907)
  Diffuse large B-cell lymphoma, not otherwise specified (H02434)

## Functional classification
  KEGG Orthology (KO) > Brite Hierarchies > Protein families: genetic information processing > Chromosome and associated proteins
  Enzymes > 2. Transferases > 2.1  Transferring one-carbon groups > 2.1.1  Methyltransferases > 2.1.1.354  [histone H3]-lysine4 N-trimethyltransferase
  Chromosome and associated proteins > Eukaryotic type > Histone modification proteins > HMTs (histone methyltransferases) > HKMTs (histone lysine methyltransferases)
  Chromosome and associated proteins > Eukaryotic type > Histone modification proteins > HMT complexes > MLL3/MLL4 complex

## Genes in model organisms
  Homo sapiens (human): KMT2C
  Mus musculus (house mouse): Kmt2c
  Drosophila melanogaster (fruit fly): trr
  Caenorhabditis elegans (nematode): set-16
  Rattus norvegicus (rat): Kmt2c
  Danio rerio (zebrafish): kmt2ca, kmt2cb

## Cross-references
  GO: 0042800

## References
  Ruault M et al. MLL3, a new human member of the TRX/MLL gene family, maps to 7q36, a chromosome region frequently deleted in myeloid leukaemia. Gene 284:73-81 (2002) doi:10.1016/S0378-1119(02)00392-X
  Ansari KI and Mandal SS. Mixed lineage leukemia: roles in gene expression, hormone signaling and mRNA processing. FEBS J 277:1790-804 (2010) doi:10.1111/j.1742-4658.2010.07606.x
  Cho YW et al. PTIP associates with MLL3- and MLL4-containing histone H3 lysine 4 methyltransferase complex. J Biol Chem 282:20395-406 (2007) doi:10.1074/jbc.M701574200
